BioQ regulon
Corynebacterium jeikeium K411, RegPrecise 3

Biological process: Biotin biosynthesis
Effector: Biotin
Regulator family: TetR
Regulog: BioQ - Actinomycetales
Regulator type: Transcription factor
Regulation mode: repressor
Size: 4 genes in 2 operons
Method: comparative genomics reconstruction; positions are relative to the first gene's start codon

Regulated operons:
Operon bioY-bioM-bioN
  Site: ATTGAACAGTGTTCAAG at -39 (score 6.1)
  bioY (jk1118): Substrate-specific component BioY of biotin ECF transporter
  bioM (jk1119): ATPase component BioM of energizing module of biotin ECF transporter
  bioN (jk1120): Transmembrane component BioN of energizing module of biotin ECF transporter
Operon bioB
  Site: ACTAAACAGCGTTCAAG at -76 (score 5.4)
  bioB (jk0682): biotin synthase
